Causal activity model. Organism: Homo sapiens.

1. oxidised low-density lipoprotein particle receptor activity, enabled by CD36 [PMID 7538425]
   input: LYN [PMID 20037584]
   occurs in: plasma membrane (part of macrophage) [PMID 22022213]
   part of: positive regulation of toll-like receptor 4 signaling pathway (part of inflammatory response) [PMID 20037584]
   directly positively regulates (+) step 2 (LYN protein tyrosine kinase activity) [PMID 7538425]

2. protein tyrosine kinase activity, enabled by LYN [PMID 11823534]
   input: TLR4 [PMID 17392283]
   occurs in: plasma membrane (part of macrophage) [PMID 15173188]
   part of: positive regulation of toll-like receptor 4 signaling pathway (part of inflammatory response) [PMID 17392283]
   directly positively regulates (+) step 3 (TLR4 signaling receptor activity) [PMID 11823534]

3. signaling receptor activity, enabled by TLR4 [PMID 16751103]
   input: TIRAP [PMID 16751103]
   occurs in: plasma membrane (part of macrophage) [PMID 12055629]
   part of: toll-like receptor 4 signaling pathway (part of inflammatory response) [PMID 10196138]

Gene products: CD36, LYN, TIRAP, TLR4

Model: oxLDL-CD36 interaction leading to TLR4 signaling and subsequent sterile inflammation in macrophages (Human)